Organism: Homo sapiens

Complexes listed under this subunit:
1. PDGF receptor alpha - PDGF-CC complex: [this subunit], PDGFC [ComplexPortal; PMID 14755292, 15207811]
2. PDGF receptor alpha - PDGF-AB complex: PDGFB, PDGFA, [this subunit] [ComplexPortal; PMID 14755292, 15207811]
3. PDGF receptor alpha - PDGF-BB complex: PDGFB, [this subunit] [ComplexPortal; PMID 14755292, 15207811; PDB:1pdg]
4. PDGF receptor alpha - PDGF-AA complex: PDGFA x2, [this subunit] x2 [ComplexPortal; PMID 11297552, 14755292, 15207811; PDB:3mjk]

Subunit: PDGFRA